# References for The Supramolecular Zn2+ Channel (SZnC) Family (TC 1.D.272)

Srimayee, S., B.M. Prusty, M.K. Kar, M. Winterhalter, and D. Manna. (2025). Supramolecular Ion Channels to Engineer Zn Ion Transport Mediated Chemical-to-Optical Signal Transduction. Angew Chem Int Ed Engl 64: e202501634.